Pathway figure: Genes and Their Molecular Functions Determining Seed Structure, Components, and Quality of Rice
Paper: Genes and Their Molecular Functions Determining Seed Structure, Components, and Quality of Rice. Pei Li, et al. Rice (N Y). 2022;15:18. PMC8933604, F3
Possible Homo sapiens genes, matched automatically to the figure's text: AGO2

Caption: The cloned genes and the major regulatory networks controlling rice size. Rice seed size is regulated by multiple signaling pathways, including G protein pathways, the ubiquitin–proteasome pathway, MAPK signaling pathways, phytohormones, and transcription regulatory factors. A dotted line indicates that the genetic relationship needs to be further verified. MAPK, Mitogen-Activated Protein Kinase; AQ, appearance quality; MQ, milling quality; ECQ, eating and cooking quality
